Organism: Homo sapiens
Source: UbiBrowser, known E3 ligase substrates

Substrates (7):
- IKBKE (inhibitor of nuclear factor kappa B kinase subunit epsilon): PMID 23308279
- MAP3K14 (mitogen-activated protein kinase kinase kinase 14): PMID 22199232
- MAP3K7 (mitogen-activated protein kinase kinase kinase 7): PMID 26882989
- TBK1 (TANK binding kinase 1): PMID 23308279
- TRAF3 (TNF receptor associated factor 3): PMID 19898473
- UBE2I (ubiquitin conjugating enzyme E2 I): PMID 34372697
- ULK1 (unc-51 like autophagy activating kinase 1): PMID 32275117

E3 family: RING
E3 ubiquitin ligase: TRAF3 (TNF receptor associated factor 3)
